A KEGG ortholog group

## Pathways
- Autophagy - animal (map04140)
- Lysosome (map04142)
- Salmonella infection (map05132)

## Diseases
- Osteopetrosis (H00436)

## Functional classification
- KEGG Orthology (KO) > Brite Hierarchies > Protein families: genetic information processing > Membrane trafficking
- Membrane trafficking > SNARE > SNARE associated proteins > Others

The ortholog described above: pleckstrin homology domain-containing family M member 1
KEGG ortholog K23282
Symbol: PLEKHM1

## Genes in model organisms
- Homo sapiens (human): PLEKHM1
- Mus musculus (house mouse): Plekhm1
- Drosophila melanogaster (fruit fly): Plekhm1
- Caenorhabditis elegans (nematode): cup-14
- Rattus norvegicus (rat): Plekhm1
- Danio rerio (zebrafish): plekhm1

## References
- Hartel-Schenk S et al. Novel adapter protein AP162 connects a sialyl-Le(x)-positive mucin with an apoptotic signal transduction pathway. Glycoconj J 18:915-23 (2001) doi:10.1023/a:1022256610674
